A human disease entry

Genes
- GABBR1 (gamma-aminobutyric acid type B receptor subunit 1)

Pathways
- GABAergic synapse (hsa04727)
- Neuroactive ligand signaling (hsa04082)

Networks
- Neuroactive ligand signaling (nt06544)

The disease described above: Neurodevelopmental disorder with language delay and variable cognitive abnormalities
KEGG disease H02890
Category: Congenital malformation

Neurodevelopmental disorder with language delay and variable cognitive abnormalities (NEDLC) is a rare autosomal dominant disorder of neurodevelopmental delay and epilepsy with neurodevelopmental motor and/or language delays. Pathogenic mutations in GABBR1 gene, which encodes GABAB receptor subunit, have been reported to cause this disorder.

Classification
- Human diseases in ICD-11 classification > 20 Developmental anomalies > LD90  Conditions with disorders of intellectual development as a relevant clinical feature
- Pathway-based classification of diseases > Cellular process > nt06544  Neuroactive ligand signaling

Cross-references
- ICD-11: LD90.Y
- OMIM: 620502

References
- Cediel ML et al. GABBR1 monoallelic de novo variants linked to neurodevelopmental delay and epilepsy. Am J Hum Genet 109:1885-1893 (2022) doi:10.1016/j.ajhg.2022.08.010
